NFKB signaling pathway
Molecular mechanisms involved in podocyte EMT and concomitant diabetic kidney diseases: an update. Qidi Ying, et al. Ren Fail. 2017;39(1):474-483. PMC6014344, Figure 6

NF-κB signaling pathway. Stimulated by pro-inflammatory cytokines, IκB kinase (IKK) triggers the phosphorylation and degradation of IκBα. Liberated NF-κB then translocates to the nucleus to activate gene expression by recruiting transcriptional coactivators such.

Automatic matches of the figure's words to Homo sapiens gene names (unchecked): VEGFC, VEGFB, IKBKG, NFKB1, IKBKB, PGF, VEGFA, VEGFD, NFKBIA, CHUK, SNAI1
